Left side:
- uridine(34) in tRNA: GENERIC:11727; reactive part UMP residue (CHEBI:65315, position 34)
- AH2 [hydrogen donor]: CHEBI:17499; formula H2R, charge 0; SMILES [H]*[H]
- O2 [dioxygen]: CHEBI:15379; formula O2, charge 0; SMILES O=O
Right side:
- 5-hydroxyuridine(34) in tRNA: GENERIC:13381; reactive part 5-(hydroxy)uridine 5'-phosphate residue (CHEBI:136877, position 34)
- A [hydrogen acceptor]: CHEBI:13193; formula R, charge 0; SMILES *
- H2O [water]: CHEBI:15377; formula H2O, charge 0; SMILES O
Reaction SMILES (left to right): *O[C@H]1[C@@H](O)[C@H](N2C=CC(=O)NC2=O)O[C@@H]1COP(*)(=O)[O-].[H]*[H].O=O>>*O[C@H]1[C@@H](O)[C@H](N2C=C(O)C(=O)NC2=O)O[C@@H]1COP(*)(=O)[O-].*.[H]O[H]
Status: preliminary, chemically balanced.

- Paraburkholderia xenovorans (strain LB400): trhO, tRNA uridine(34) hydroxylase (Q142P9; by sequence model)
- Parasynechococcus marenigrum (strain WH8102): trhO, tRNA uridine(34) hydroxylase (Q7U7P9; by sequence model)
- Pectobacterium atrosepticum (strain SCRI 1043 / ATCC BAA-672) (Erwinia carotovora subsp. atroseptica): trhO, tRNA uridine(34) hydroxylase (Q6D6A4; by sequence model)
- Pectobacterium carotovorum subsp. carotovorum (strain PC1): trhO, tRNA uridine(34) hydroxylase (C6DKU9; by sequence model)
- Pelagibacter ubique (strain HTCC1062): trhO, tRNA uridine(34) hydroxylase (Q4FLR0; by sequence model)
- Photobacterium profundum (strain SS9): trhO, tRNA uridine(34) hydroxylase (Q6LSS4; by sequence model)
- Photorhabdus laumondii subsp. laumondii (strain DSM 15139 / CIP 105565 / TT01) (Photorhabdus luminescens subsp. laumondii): trhO, tRNA uridine(34) hydroxylase (Q7N5W3; by sequence model)
- Picosynechococcus sp. (strain ATCC 27264 / PCC 7002 / PR-6) (Agmenellum quadruplicatum): trhO, tRNA uridine(34) hydroxylase (B1XN07; by sequence model)
- Prochlorococcus marinus (strain AS9601): trhO, tRNA uridine(34) hydroxylase (A2BRS3; by sequence model)
- Prochlorococcus marinus (strain MIT 9215): trhO, tRNA uridine(34) hydroxylase (A8G5G4; by sequence model)
- Prochlorococcus marinus (strain MIT 9301): trhO, tRNA uridine(34) hydroxylase (A3PDJ9; by sequence model)
- Prochlorococcus marinus (strain MIT 9303): trhO, tRNA uridine(34) hydroxylase (A2C8D6; by sequence model)
- Prochlorococcus marinus (strain MIT 9312): trhO, tRNA uridine(34) hydroxylase (Q31AD1; by sequence model)
- Prochlorococcus marinus (strain MIT 9313): trhO, tRNA uridine(34) hydroxylase (Q7V6T9; by sequence model)
- Prochlorococcus marinus (strain MIT 9515): trhO, tRNA uridine(34) hydroxylase (A2BX81; by sequence model)
- Prochlorococcus marinus (strain NATL1A): trhO, tRNA uridine(34) hydroxylase (A2C3I3; by sequence model)
- Prochlorococcus marinus (strain NATL2A): trhO, tRNA uridine(34) hydroxylase (Q46K33; by sequence model)
- Prochlorococcus marinus (strain SARG / CCMP1375 / SS120): trhO, tRNA uridine(34) hydroxylase (Q7VBJ1; by sequence model)
- Prochlorococcus marinus subsp. pastoris (strain CCMP1986 / NIES-2087 / MED4): trhO, tRNA uridine(34) hydroxylase (Q7V100; by sequence model)
- Protochlamydia amoebophila (strain UWE25): trhO, tRNA uridine(34) hydroxylase (Q6ME97; by sequence model)
- Pseudarthrobacter chlorophenolicus (strain ATCC 700700 / DSM 12829 / CIP 107037 / JCM 12360 / KCTC 9906 / NCIMB 13794 / A6) (Arthrobacter chlorophenolicus): trhO, tRNA uridine(34) hydroxylase (B8HFS1; by sequence model)
- Pseudoalteromonas translucida (strain TAC 125): trhO, tRNA uridine(34) hydroxylase (Q3IGA3; by sequence model)
- Pseudomonas aeruginosa (strain ATCC 15692 / DSM 22644 / CIP 104116 / JCM 14847 / LMG 12228 / 1C / PRS 101 / PAO1): trhO, tRNA uridine(34) hydroxylase (Q9I583; by sequence model)
- Pseudomonas aeruginosa (strain LESB58): trhO, tRNA uridine(34) hydroxylase (B7UY78; by sequence model)
- Pseudomonas aeruginosa (strain UCBPP-PA14): trhO, tRNA uridine(34) hydroxylase (Q02I17; by sequence model)
- Pseudomonas entomophila (strain DSM 28517 / CCUG 61470 / CECT 7985 / L48): trhO, tRNA uridine(34) hydroxylase (Q1IDB3; by sequence model)
- Pseudomonas fluorescens (strain ATCC BAA-477 / NRRL B-23932 / Pf-5): trhO, tRNA uridine(34) hydroxylase (Q4K8L6; by sequence model)
- Pseudomonas fluorescens (strain Pf0-1): trhO, tRNA uridine(34) hydroxylase (Q3K8S7; by sequence model)
- Pseudomonas fluorescens (strain SBW25): trhO, tRNA uridine(34) hydroxylase (C3K059; by sequence model)
- Pseudomonas paraeruginosa (strain DSM 24068 / PA7) (Pseudomonas aeruginosa (strain PA7)): trhO, tRNA uridine(34) hydroxylase (A6VAC0; by sequence model)
- Pseudomonas putida (strain ATCC 47054 / DSM 6125 / CFBP 8728 / NCIMB 11950 / KT2440): trhO, tRNA uridine(34) hydroxylase (Q88M17; by sequence model)
- Pseudomonas putida (strain ATCC 700007 / DSM 6899 / JCM 31910 / BCRC 17059 / LMG 24140 / F1): trhO, tRNA uridine(34) hydroxylase (A5W7H0; by sequence model)
- Pseudomonas putida (strain GB-1): trhO, tRNA uridine(34) hydroxylase (B0KTW7; by sequence model)
- Pseudomonas putida (strain W619): trhO, tRNA uridine(34) hydroxylase (B1J5F7; by sequence model)
- Pseudomonas savastanoi pv. phaseolicola (strain 1448A / Race 6) (Pseudomonas syringae pv. phaseolicola (strain 1448A / Race 6)): trhO, tRNA uridine(34) hydroxylase (Q48FL6; by sequence model)
- Pseudomonas syringae pv. syringae (strain B728a): trhO, tRNA uridine(34) hydroxylase (Q4ZQ82; by sequence model)
- Pseudomonas syringae pv. tomato (strain ATCC BAA-871 / DC3000): trhO, tRNA uridine(34) hydroxylase (Q885U7; by sequence model)
- Psychrobacter arcticus (strain DSM 17307 / VKM B-2377 / 273-4): trhO, tRNA uridine(34) hydroxylase (Q4FUR9; by sequence model)
- Psychrobacter cryohalolentis (strain ATCC BAA-1226 / DSM 17306 / VKM B-2378 / K5): trhO, tRNA uridine(34) hydroxylase (Q1QDQ9; by sequence model)
- Psychromonas ingrahamii (strain DSM 17664 / CCUG 51855 / 37): trhO, tRNA uridine(34) hydroxylase (A1T026; by sequence model)
- Ralstonia nicotianae (strain ATCC BAA-1114 / GMI1000) (Ralstonia solanacearum): trhO, tRNA uridine(34) hydroxylase (Q8XXB0; by sequence model)
- Renibacterium salmoninarum (strain ATCC 33209 / DSM 20767 / JCM 11484 / NBRC 15589 / NCIMB 2235): trhO, tRNA uridine(34) hydroxylase (A9WTE8; by sequence model)
- Rhizobium etli (strain ATCC 51251 / DSM 11541 / JCM 21823 / NBRC 15573 / CFN 42): trhO, tRNA uridine(34) hydroxylase (Q2K443; by sequence model)
- Rhizobium johnstonii (strain DSM 114642 / LMG 32736 / 3841) (Rhizobium leguminosarum bv. viciae): trhO, tRNA uridine(34) hydroxylase (Q1MBM8; by sequence model)
- Rhizobium leguminosarum bv. trifolii (strain WSM2304): trhO, tRNA uridine(34) hydroxylase (B5ZQU6; by sequence model)
- Rhizobium meliloti (strain 1021) (Ensifer meliloti) (Sinorhizobium meliloti): trhO, tRNA uridine(34) hydroxylase (Q92LX6; by sequence model)
- Rhodococcus erythropolis (strain PR4 / NBRC 100887): trhO, tRNA uridine(34) hydroxylase (C0ZZW0; by sequence model)
- Rhodococcus jostii (strain RHA1): trhO, tRNA uridine(34) hydroxylase (Q0SIE6; by sequence model)
- Rhodococcus opacus (strain B4): trhO, tRNA uridine(34) hydroxylase (C1ASR0; by sequence model)
- Rhodopirellula baltica (strain DSM 10527 / NCIMB 13988 / SH1): trhO, tRNA uridine(34) hydroxylase (Q7UFS5; by sequence model)
- Rickettsia africae (strain ESF-5): trhO, tRNA uridine(34) hydroxylase (C3PMG3; by sequence model)
- Rickettsia akari (strain Hartford): trhO, tRNA uridine(34) hydroxylase (A8GM90; by sequence model)
- Rickettsia bellii (strain OSU 85-389): trhO, tRNA uridine(34) hydroxylase (A8GV08; by sequence model)
- Rickettsia bellii (strain RML369-C): trhO, tRNA uridine(34) hydroxylase (Q1RHB4; by sequence model)
- Rickettsia canadensis (strain McKiel): trhO, tRNA uridine(34) hydroxylase (A8EXJ2; by sequence model)
- Rickettsia conorii (strain ATCC VR-613 / Malish 7): trhO, tRNA uridine(34) hydroxylase (Q92JA0; by sequence model)
- Rickettsia massiliae (strain Mtu5): trhO, tRNA uridine(34) hydroxylase (A8F0N3; by sequence model)
- Rickettsia peacockii (strain Rustic): trhO, tRNA uridine(34) hydroxylase (C4K1Q3; by sequence model)
- Rickettsia prowazekii (strain Madrid E): trhO, tRNA uridine(34) hydroxylase (P41087; by sequence model)
- Rickettsia rickettsii (strain Iowa): trhO, tRNA uridine(34) hydroxylase (B0BW95; by sequence model)
- Rickettsia rickettsii (strain Sheila Smith): trhO, tRNA uridine(34) hydroxylase (A8GQU9; by sequence model)
- Rickettsia typhi (strain ATCC VR-144 / Wilmington): trhO, tRNA uridine(34) hydroxylase (Q68XP2; by sequence model)
- Roseobacter denitrificans (strain ATCC 33942 / OCh 114) (Erythrobacter sp. (strain OCh 114)) (Roseobacter denitrificans): trhO, tRNA uridine(34) hydroxylase (Q16CK7; by sequence model)
- Ruegeria pomeroyi (strain ATCC 700808 / DSM 15171 / DSS-3) (Silicibacter pomeroyi): trhO, tRNA uridine(34) hydroxylase (Q5LWN8; by sequence model)
- Saccharophagus degradans (strain 2-40 / ATCC 43961 / DSM 17024): trhO, tRNA uridine(34) hydroxylase (Q21L55; by sequence model)
- Salmonella agona (strain SL483): trhO, tRNA uridine(34) hydroxylase (B5F952; by sequence model)
- Salmonella arizonae (strain ATCC BAA-731 / CDC346-86 / RSK2980): trhO, tRNA uridine(34) hydroxylase (A9MH08; by sequence model)
- Salmonella choleraesuis (strain SC-B67): trhO, tRNA uridine(34) hydroxylase (Q57QK2; by sequence model)
- Salmonella dublin (strain CT_02021853): trhO, tRNA uridine(34) hydroxylase (B5FL09; by sequence model)
- Salmonella enteritidis PT4 (strain P125109): trhO, tRNA uridine(34) hydroxylase (B5QY09; by sequence model)
- Salmonella gallinarum (strain 287/91 / NCTC 13346): trhO, tRNA uridine(34) hydroxylase (B5RBE4; by sequence model)
- Salmonella heidelberg (strain SL476): trhO, tRNA uridine(34) hydroxylase (B4TES7; by sequence model)
- Salmonella newport (strain SL254): trhO, tRNA uridine(34) hydroxylase (B4T2Y7; by sequence model)
- Salmonella paratyphi A (strain AKU_12601): trhO, tRNA uridine(34) hydroxylase (B5BBD3; by sequence model)
- Salmonella paratyphi A (strain ATCC 9150 / SARB42): trhO, tRNA uridine(34) hydroxylase (Q5PGX0; by sequence model)
- Salmonella paratyphi B (strain ATCC BAA-1250 / SPB7): trhO, tRNA uridine(34) hydroxylase (A9N5Q7; by sequence model)
- Salmonella schwarzengrund (strain CVM19633): trhO, tRNA uridine(34) hydroxylase (B4TSR7; by sequence model)
- Salmonella typhi: trhO, tRNA uridine(34) hydroxylase (Q8Z7L5; by sequence model)
- Salmonella typhimurium (strain LT2 / SGSC1412 / ATCC 700720): trhO, tRNA uridine(34) hydroxylase (Q8ZQ23; by sequence model)
- Serratia proteamaculans (strain 568): trhO, tRNA uridine(34) hydroxylase (A8GCZ9; by sequence model)
- Shewanella baltica (strain OS155 / ATCC BAA-1091): trhO, tRNA uridine(34) hydroxylase (A3D558; by sequence model)
- Shewanella baltica (strain OS185): trhO, tRNA uridine(34) hydroxylase (A6WNW5; by sequence model)
- Shewanella baltica (strain OS195): trhO, tRNA uridine(34) hydroxylase (A9L3N9; by sequence model)
- Shewanella baltica (strain OS223): trhO, tRNA uridine(34) hydroxylase (B8E9F2; by sequence model)
- Shewanella denitrificans (strain OS217 / ATCC BAA-1090 / DSM 15013): trhO, tRNA uridine(34) hydroxylase (Q12ME4; by sequence model)
- Shewanella loihica (strain ATCC BAA-1088 / PV-4): trhO, tRNA uridine(34) hydroxylase (A3QDU9; by sequence model)
- Shewanella oneidensis (strain ATCC 700550 / JCM 31522 / CIP 106686 / LMG 19005 / NCIMB 14063 / MR-1): trhO, tRNA uridine(34) hydroxylase (Q8EES8; by sequence model)
- Shewanella pealeana (strain ATCC 700345 / ANG-SQ1): trhO, tRNA uridine(34) hydroxylase (A8H5K7; by sequence model)
- Shewanella piezotolerans (strain WP3 / JCM 13877): trhO, tRNA uridine(34) hydroxylase (B8CLJ4; by sequence model)
- Shewanella putrefaciens (strain CN-32 / ATCC BAA-453): trhO, tRNA uridine(34) hydroxylase (A4Y7B8; by sequence model)
- Shewanella sediminis (strain HAW-EB3): trhO, tRNA uridine(34) hydroxylase (A8FWP4; by sequence model)
- Shewanella sp. (strain ANA-3): trhO, tRNA uridine(34) hydroxylase (A0KXH1; by sequence model)
- Shewanella sp. (strain MR-4): trhO, tRNA uridine(34) hydroxylase (Q0HJD3; by sequence model)
- Shewanella sp. (strain MR-7): trhO, tRNA uridine(34) hydroxylase (Q0HVM5; by sequence model)
- Shewanella sp. (strain W3-18-1): trhO, tRNA uridine(34) hydroxylase (A1RJ71; by sequence model)
- Shewanella woodyi (strain ATCC 51908 / MS32): trhO, tRNA uridine(34) hydroxylase (B1KQL8; by sequence model)
- Shigella dysenteriae serotype 1 (strain Sd197): trhO, tRNA uridine(34) hydroxylase (Q32E86; by sequence model)
- Shigella flexneri: trhO, tRNA uridine(34) hydroxylase (Q83LJ0; by sequence model)
- Shigella flexneri serotype 5b (strain 8401): trhO, tRNA uridine(34) hydroxylase (Q0T5X6; by sequence model)
- Shigella sonnei (strain Ss046): trhO, tRNA uridine(34) hydroxylase (Q3Z361; by sequence model)
- Shouchella clausii (strain KSM-K16) (Alkalihalobacillus clausii): trhO, tRNA uridine(34) hydroxylase (Q5WEM1; by sequence model)
- Sinorhizobium fredii (strain NBRC 101917 / NGR234): trhO, tRNA uridine(34) hydroxylase (C3M8W9; by sequence model)
- Sinorhizobium medicae (strain WSM419) (Ensifer medicae): trhO, tRNA uridine(34) hydroxylase (A6UD82; by sequence model)
- Sodalis glossinidius (strain morsitans): trhO, tRNA uridine(34) hydroxylase (Q2NU52; by sequence model)
- Staphylococcus aureus (strain COL): trhO, tRNA uridine(34) hydroxylase (Q5HCK8; by sequence model)
- Staphylococcus aureus (strain JH1): trhO, tRNA uridine(34) hydroxylase (A6U574; by sequence model)
- Staphylococcus aureus (strain JH9): trhO, tRNA uridine(34) hydroxylase (A5IWB6; by sequence model)
- Staphylococcus aureus (strain MRSA252): trhO, tRNA uridine(34) hydroxylase (Q6GDB5; by sequence model)
- Staphylococcus aureus (strain MSSA476): trhO, tRNA uridine(34) hydroxylase (Q6G5Y5; by sequence model)
- Staphylococcus aureus (strain MW2): trhO, tRNA uridine(34) hydroxylase (Q8NUH3; by sequence model)
- Staphylococcus aureus (strain Mu3 / ATCC 700698): trhO, tRNA uridine(34) hydroxylase (A7X781; by sequence model)
- Staphylococcus aureus (strain Mu50 / ATCC 700699): trhO, tRNA uridine(34) hydroxylase (P67326; by sequence model)
- Staphylococcus aureus (strain N315): trhO, tRNA uridine(34) hydroxylase (P67327; by sequence model)
- Staphylococcus aureus (strain NCTC 8325 / PS 47): trhO, tRNA uridine(34) hydroxylase (Q2FUS7; by sequence model)
- Staphylococcus aureus (strain Newman): trhO, tRNA uridine(34) hydroxylase (A6QKH7; by sequence model)
- Staphylococcus aureus (strain USA300 / TCH1516): trhO, tRNA uridine(34) hydroxylase (A8Z5J0; by sequence model)
- Staphylococcus aureus (strain USA300): trhO, tRNA uridine(34) hydroxylase (Q2FDH2; by sequence model)
- Staphylococcus aureus (strain bovine RF122 / ET3-1): trhO, tRNA uridine(34) hydroxylase (Q2YZA3; by sequence model)
- Staphylococcus carnosus (strain TM300): trhO, tRNA uridine(34) hydroxylase (B9DJ55; by sequence model)
- Staphylococcus epidermidis (strain ATCC 12228 / FDA PCI 1200): trhO, tRNA uridine(34) hydroxylase (Q8CTV8; by sequence model)
- Staphylococcus epidermidis (strain ATCC 35984 / DSM 28319 / BCRC 17069 / CCUG 31568 / BM 3577 / RP62A): trhO, tRNA uridine(34) hydroxylase (Q5HKM8; by sequence model)
- Staphylococcus haemolyticus (strain JCSC1435): trhO, tRNA uridine(34) hydroxylase (Q4L9R7; by sequence model)
- Staphylococcus saprophyticus subsp. saprophyticus (strain ATCC 15305 / DSM 20229 / NCIMB 8711 / NCTC 7292 / S-41): trhO, tRNA uridine(34) hydroxylase (Q4A0W6; by sequence model)
- Streptococcus agalactiae serotype III (strain NEM316): trhO, tRNA uridine(34) hydroxylase (P67328; by sequence model)
- Streptococcus agalactiae serotype Ia (strain ATCC 27591 / A909 / CDC SS700): trhO, tRNA uridine(34) hydroxylase (Q3K076; by sequence model)
- Streptococcus agalactiae serotype V (strain ATCC BAA-611 / 2603 V/R): trhO, tRNA uridine(34) hydroxylase (P67329; by sequence model)
- Streptococcus gordonii (strain Challis / ATCC 35105 / BCRC 15272 / CH1 / DL1 / V288): trhO, tRNA uridine(34) hydroxylase (A8AVI2; by sequence model)
- Streptococcus pneumoniae (strain 70585): trhO, tRNA uridine(34) hydroxylase (C1C9Z1; by sequence model)
- Streptococcus pneumoniae (strain ATCC 700669 / Spain 23F-1): trhO, tRNA uridine(34) hydroxylase (B8ZJY0; by sequence model)
- Streptococcus pneumoniae (strain ATCC BAA-255 / R6): trhO, tRNA uridine(34) hydroxylase (P67331; by sequence model)
- Streptococcus pneumoniae (strain CGSP14): trhO, tRNA uridine(34) hydroxylase (B2IRH1; by sequence model)
- Streptococcus pneumoniae (strain Hungary19A-6): trhO, tRNA uridine(34) hydroxylase (B1I7Z3; by sequence model)
- Streptococcus pneumoniae (strain JJA): trhO, tRNA uridine(34) hydroxylase (C1CBR1; by sequence model)
- Streptococcus pneumoniae (strain P1031): trhO, tRNA uridine(34) hydroxylase (C1CHZ8; by sequence model)
- Streptococcus pneumoniae (strain Taiwan19F-14): trhO, tRNA uridine(34) hydroxylase (C1CNW3; by sequence model)
- Streptococcus pneumoniae serotype 19F (strain G54): trhO, tRNA uridine(34) hydroxylase (B5E5X4; by sequence model)
- Streptococcus pneumoniae serotype 2 (strain D39 / NCTC 7466): trhO, tRNA uridine(34) hydroxylase (Q04MY5; by sequence model)
- Streptococcus pneumoniae serotype 4 (strain ATCC BAA-334 / TIGR4): trhO, tRNA uridine(34) hydroxylase (P67330; by sequence model)
- Streptococcus pyogenes serotype M1: trhO, tRNA uridine(34) hydroxylase (P67332; by sequence model)
- Streptococcus pyogenes serotype M12 (strain MGAS2096): trhO, tRNA uridine(34) hydroxylase (Q1JC67; by sequence model)
- Streptococcus pyogenes serotype M12 (strain MGAS9429): trhO, tRNA uridine(34) hydroxylase (Q1JM51; by sequence model)
- Streptococcus pyogenes serotype M18 (strain MGAS8232): trhO, tRNA uridine(34) hydroxylase (P67333; by sequence model)
- Streptococcus pyogenes serotype M2 (strain MGAS10270): trhO, tRNA uridine(34) hydroxylase (Q1JH95; by sequence model)
- Streptococcus pyogenes serotype M28 (strain MGAS6180): trhO, tRNA uridine(34) hydroxylase (Q48TZ6; by sequence model)
- Streptococcus pyogenes serotype M3 (strain ATCC BAA-595 / MGAS315): trhO, tRNA uridine(34) hydroxylase (P0DG90; by sequence model)
- Streptococcus pyogenes serotype M3 (strain SSI-1): trhO, tRNA uridine(34) hydroxylase (P0DG91; by sequence model)
- Streptococcus pyogenes serotype M4 (strain MGAS10750): trhO, tRNA uridine(34) hydroxylase (Q1J713; by sequence model)
- Streptococcus pyogenes serotype M49 (strain NZ131): trhO, tRNA uridine(34) hydroxylase (B5XL29; by sequence model)
- Streptococcus pyogenes serotype M5 (strain Manfredo): trhO, tRNA uridine(34) hydroxylase (A2REZ0; by sequence model)
- Streptococcus pyogenes serotype M6 (strain ATCC BAA-946 / MGAS10394): trhO, tRNA uridine(34) hydroxylase (Q5XCI5; by sequence model)
- Streptococcus sanguinis (strain SK36): trhO, tRNA uridine(34) hydroxylase (A3CLI1; by sequence model)
- Streptococcus suis (strain 05ZYH33): trhO, tRNA uridine(34) hydroxylase (A4VTD4; by sequence model)
- Streptococcus suis (strain 98HAH33): trhO, tRNA uridine(34) hydroxylase (A4VZL1; by sequence model)
- Streptococcus thermophilus (strain ATCC BAA-250 / LMG 18311): trhO, tRNA uridine(34) hydroxylase (Q5M5E1; by sequence model)
- Streptococcus thermophilus (strain ATCC BAA-491 / LMD-9): trhO, tRNA uridine(34) hydroxylase (Q03LR5; by sequence model)
- Streptococcus thermophilus (strain CNRZ 1066): trhO, tRNA uridine(34) hydroxylase (Q5M0V5; by sequence model)
- Streptococcus uberis (strain ATCC BAA-854 / 0140J): trhO, tRNA uridine(34) hydroxylase (B9DUQ2; by sequence model)
- Synechococcus elongatus (strain ATCC 33912 / PCC 7942 / FACHB-805) (Anacystis nidulans R2): trhO, tRNA uridine(34) hydroxylase (Q31LZ7; by sequence model)
- Synechococcus sp. (strain ATCC 27144 / PCC 6301 / SAUG 1402/1) (Anacystis nidulans): trhO, tRNA uridine(34) hydroxylase (Q5MZX7; by sequence model)
- Synechococcus sp. (strain CC9605): trhO, tRNA uridine(34) hydroxylase (Q3AJ48; by sequence model)
- Synechococcus sp. (strain CC9902): trhO, tRNA uridine(34) hydroxylase (Q3AX81; by sequence model)
- Synechocystis sp. (strain ATCC 27184 / PCC 6803 / Kazusa): trhO, tRNA uridine(34) hydroxylase (Q55613; by sequence model)
- Teredinibacter turnerae (strain ATCC 39867 / T7901): trhO, tRNA uridine(34) hydroxylase (C5BMM7; by sequence model)
- Thiobacillus denitrificans (strain ATCC 25259 / T1): trhO, tRNA uridine(34) hydroxylase (Q3SKY5; by sequence model)
- Trichormus variabilis (strain ATCC 29413 / PCC 7937) (Anabaena variabilis): trhO, tRNA uridine(34) hydroxylase (Q3M998; by sequence model)
- Variovorax paradoxus (strain S110): trhO, tRNA uridine(34) hydroxylase (C5CPZ9; by sequence model)
- Vibrio atlanticus (strain LGP32) (Vibrio splendidus (strain Mel32)): trhO, tRNA uridine(34) hydroxylase (B7VTF0; by sequence model)
- Vibrio campbellii (strain ATCC BAA-1116): trhO, tRNA uridine(34) hydroxylase (A7N721; by sequence model)
- Vibrio cholerae serotype O1 (strain ATCC 39315 / El Tor Inaba N16961): trhO, tRNA uridine(34) hydroxylase (Q9KSJ7; by sequence model)
- Vibrio parahaemolyticus serotype O3:K6 (strain RIMD 2210633): trhO, tRNA uridine(34) hydroxylase (Q87FT1; by sequence model)
- Wigglesworthia glossinidia brevipalpis: trhO, tRNA uridine(34) hydroxylase (Q8D3D6; by sequence model)
- Wolbachia pipientis subsp. Culex pipiens (strain wPip): trhO, tRNA uridine(34) hydroxylase (B3CLQ6; by sequence model)
- Wolbachia pipientis wMel: trhO, tRNA uridine(34) hydroxylase (Q73G32; by sequence model)
- Wolbachia sp. subsp. Brugia malayi (strain TRS): trhO, tRNA uridine(34) hydroxylase (Q5GTP4; by sequence model)
- Xanthomonas campestris pv. campestris (strain 8004): trhO, tRNA uridine(34) hydroxylase (Q4UUX2; by sequence model)
- Xanthomonas campestris pv. campestris (strain ATCC 33913 / DSM 3586 / NCPPB 528 / LMG 568 / P 25): trhO, tRNA uridine(34) hydroxylase (Q8P8Z2; by sequence model)
- Xanthomonas campestris pv. campestris (strain B100): trhO, tRNA uridine(34) hydroxylase (B0RTI2; by sequence model)
- Xanthomonas citri pv. citri (strain 306): trhO, tRNA uridine(34) hydroxylase (Q8PKR0; by sequence model)
- Xanthomonas euvesicatoria pv. vesicatoria (strain 85-10) (Xanthomonas campestris pv. vesicatoria): trhO, tRNA uridine(34) hydroxylase (Q3BSW1; by sequence model)
- Xanthomonas oryzae pv. oryzae (strain MAFF 311018): trhO, tRNA uridine(34) hydroxylase (Q2P192; by sequence model)
- Xanthomonas oryzae pv. oryzae (strain PXO99A): trhO, tRNA uridine(34) hydroxylase (B2STP6; by sequence model)
- Xylella fastidiosa (strain 9a5c): trhO, tRNA uridine(34) hydroxylase (Q9PAA9; by sequence model)
- Xylella fastidiosa (strain M23): trhO, tRNA uridine(34) hydroxylase (B2I9X1; by sequence model)
- Xylella fastidiosa (strain Temecula1 / ATCC 700964): trhO, tRNA uridine(34) hydroxylase (Q87A46; by sequence model)
- Yersinia enterocolitica serotype O:8 / biotype 1B (strain NCTC 13174 / 8081): trhO, tRNA uridine(34) hydroxylase (A1JN32; by sequence model)
- Yersinia pestis: trhO, tRNA uridine(34) hydroxylase (Q8ZDV4; by sequence model)
- Yersinia pestis (strain Pestoides F): trhO, tRNA uridine(34) hydroxylase (A4TLT9; by sequence model)
- Yersinia pestis bv. Antiqua (strain Nepal516): trhO, tRNA uridine(34) hydroxylase (Q1CI03; by sequence model)
- Yersinia pseudotuberculosis serotype I (strain IP32953): trhO, tRNA uridine(34) hydroxylase (Q669J6; by sequence model)
- Yersinia pseudotuberculosis serotype IB (strain PB1/+): trhO, tRNA uridine(34) hydroxylase (B2K776; by sequence model)
- Yersinia pseudotuberculosis serotype O:1b (strain IP 31758): trhO, tRNA uridine(34) hydroxylase (A7FH09; by sequence model)
- Yersinia pseudotuberculosis serotype O:3 (strain YPIII): trhO, tRNA uridine(34) hydroxylase (B1JHG7; by sequence model)

Literature: PMID:31253794

These participants make up RHEA:64224: uridine(34) in tRNA + AH2 + O2 = 5-hydroxyuridine(34) in tRNA + A + H2O
Comment: It has been shown that O2 is the donor for the hydroxylation, but the fate of the second oxygen atom of O2 is currently unknown. (part 2 of 2)
